Organism: Homo sapiens

Regulation collected from pathway and interaction resources:
ABL1 (Tyrosine-protein kinase ABL1) activates [this gene product] [SPIKE; PMID 19631450, 20841568]
AKAP9 (A-kinase anchor protein 9) activates [this gene product] [HPRD, Lit-BM-17, SIGNOR; PMID 15047863, 27039663]
LYN (Tyrosine-protein kinase Lyn) acts on [this gene product] [HPRD, Lit-BM-17, PhosphoPoint, SPIKE; PMID 12456510]
PRKACA (cAMP-dependent protein kinase catalytic subunit alpha) activates [this gene product] [PhosphoNetworks, PhosphoSite, Wang; PMID 31319138]
SRC (Proto-oncogene tyrosine-protein kinase Src) acts on [this gene product] [HPRD, PhosphoSite, iPTMnet; PMID 12456510]
Signalling regulators without a cited paper, each activates [this gene product]: AKT1, CDK18, CDK5, CSNK1E, MAP3K19, MAP3K7, MAPK9, NRBP2, PDPK1, PRKCZ, PXK, RPS6KA2, SYK, TNNI3K [PhosphoNetworks, Wang]; BMX, CAMKK2, EPHA3, FGFR2, FGR, GRK5, GSK3B, LCK, MAPK7, NEK10, NEK2, NEK6, PRKCA, PRKCQ, PTK2B, PTK6, RET, TGFBR2 [Wang]
AR (Androgen receptor) regulates transcription of [this gene product] [HTRIdb; PMID 20610535]
ESR2 (Estrogen receptor beta) induces transcription of [this gene product] [HTRI, HTRIdb, DoRothEA confidence D; PMID 20034404]
Phosphorylation at Thr225 by PRKACA [PhosphoSite]
Phosphorylation at Tyr471 by SRC [HPRD, PhosphoSite]
Binding partners, no direction known: ABL2 [DIP, HINT, HuRI; PMID 18330356]; CDC42 [HINT, HPRD, IntAct, Lit-BM-17, SPIKE; PMID 10713100, 12456510, 31478661, 9210375, 16189514]; HTT [HPRD, Lit-BM-17, SPIKE; PMID 12604778, 16713569]; RHOQ [HPRD, KEGG, Lit-BM-17, Wang; PMID 12242347]; RXRA [HPRD, SPIKE; PMID 7776974, 16713569]; [this gene product] [HINT, HuRI, IntAct, Lit-BM-17; PMID 17512409, 18329367, 25416956]; WAS [HINT, HPRD, Lit-BM-17, SPIKE; PMID 10713100, 16713569]; WASL [HINT, HuRI; PMID 16418535, 20940394]; WBP11 [HPRD, SPIKE; PMID 16189514, 16713569]

Intercellular roles and location: intracellular, intracellular intercellular related, plasma membrane

Target: TRIP10
Identifier: Q15642
Protein name: Cdc42-interacting protein 4